MNXR166679: sphingomyelin deacylase

Reaction: sphing-4-enine-phosphocholine (MNXM1104253) + a carboxylate (MNXM739611) = a sphingomyelin (MNXM1364429) + H2O (WATER)
Not balanced or not checked.
EC numbers: 3.5.1.109 (sphingomyelin deacylase)

The same reaction in each source database:
- Rhea 30911: a sphingomyelin + H2O = sphing-4-enine-phosphocholine + a carboxylate
